vanoxerine
Mus musculus, Comparative Toxicogenomics Database, MeSH C043425

Vanoxerine results in decreased activity of protein:
- Slc6a3 (PMID 19616025)

Interactions in context:
- SLC6A3 gene mutant form results in decreased susceptibility to vanoxerine (PMID 11222668)
- SLC6A3 protein affects the susceptibility to vanoxerine (PMID 11312315)
- vanoxerine inhibits the reaction [SLC6A3 protein promotes the reaction [1-Methyl-4-phenyl-1,2,3,6-tetrahydropyridine results in decreased abundance of Dopamine]] (PMID 22342763)
- vanoxerine inhibits the reaction [Dopamine analog results in increased expression of TNF protein] (PMID 27026709)

Effects on cell and tissue processes:
- vanoxerine inhibits the reaction [Oxygen deficiency results in increased negative regulation of ATP biosynthetic process], in Myocytes, Cardiac, Cell Line (PMID 28942281)
- vanoxerine inhibits the reaction [Dopamine analog results in increased neuron death], in Substantia Nigra, Dopaminergic Neurons (PMID 27026709)
- vanoxerine inhibits the reaction [Dopamine analog results in decreased walking behavior] (PMID 27026709)
